Pathway figure: Current status of xenotransplantation research and the strategies for preventing xenograft rejection
Paper: Current status of xenotransplantation research and the strategies for preventing xenograft rejection. Qiao Zhou, et al. Front Immunol. 2022;13:928173. PMC9367636, F3
Candidate Mus musculus genes, from OCR of the figure and alias matching: Th, It, Cd40

Caption: Mechanism of action of the immunosuppressants commonly used in xenotransplantation. GCs exert anti-inflammatory and immunosuppressive effects by inhibiting macrophages, eosinophils, T cells, and to a lesser extent, B cells, by binding to GC receptors in cytoplasm. Cyclosporin binds to cyclophilin, then this drug-immunophilin complex binds to calcineurin, which subsequently prevents Th cell activation and IL-2 production, which eventually inhibits T cell clonal proliferation. Tacrolimus inhibits T cells proliferation by binding to FKBP, which inhibits several transcription factors involved in the production of proinflammatory cytokines. Cyclophosphamide blocks DNA alkylation in various cell types, leading to programmed cell death induction and preventing cell division. Leflunomide inhibits the synthesis of pyrimidines, thus arresting cell cycle in S phase. Mycophenolate mofetil prevents T and B cell proliferation by specifically inhibiting a purine pathway required for lymphocyte division. Polyclonal anti-thymocyte globulins are mainly directed against T cells. However, other immune cells sharing common surface antigens with T cells can also be affected to a lesser extent. Monoclonal antibodies target specific cytokine pathways (e.g., IL-6Rα) or cell surface markers, such as CD3, for anti-C3 IT, or CD20, for rituximab. The IL-6 receptor inhibitor tocilizumab reduces systemic inflammation and inhibits of CD8+ T cell and B cell differentiation. Anti-CD3 IT can deplete CD3+ T cells transiently and reduces the number of T cells in circulation and in lymph nodes. Rituximab is a B cell-depleting drug that targets CD20. Rapamycin exerts immunosuppressive and anti-proliferative effects of T cells by inhibiting the activation of S6K1 and PI3 kinase signalling. CTLA-4Ig and anti-CD40mAb target the costimulatory pathways CD80/86:CD28 and CD154:CD40, respectively, thereby dampening T cell activation. The compstatin analogue Cp40 and Tesidolumab inhibits complement C3 and C5 respectively, thereby reducing complement activities. FKBP, FK506 binding protein; GCs, glucocorticoids; IT, immunotoxin; mAb, monoclonal antibody; MMF, mycophenolate mofetil, pECs, porcine endothelial cells.
